Reaction: L-lysine + pyruvate + NADPH = N5-(L-1-Carboxyethyl)-L-lysine + NADP(+) + H2O
Not balanced or not checked.

The same reaction in each source database:
- SABIO-RK: Pyruvate + H+ + L-Lysine + NADPH = H2O + NADP+ + N5-(L-1-Carboxyethyl)-L-lysine

Names: N(5)-(carboxyethyl)ornithine synthase
EC numbers: 1.5.1.24 (N(5)-(carboxyethyl)ornithine synthase)
Source identifiers: SABIO-RK 8134
MetaNetX MNXR133710
